Compound: (-)-alpha-Cuprenene
KEGG compound C20180

Properties:
  Formula: C15H24
  Exact mass: 204.1878
  Mol weight: 204.3511

Reactions:
  trans,trans-Farnesyl diphosphate <=> (-)-alpha-Cuprenene + Diphosphate (R09895, EC 4.2.3.95)

Cross-references:
  PubChem: 163311923
